A KEGG ortholog group

## Functional classification
  KEGG Orthology (KO) > Brite Hierarchies > Protein families: signaling and cellular processes > Exosome
  KEGG Orthology (KO) > Brite Hierarchies > RNA family > Non-coding RNAs
  Exosome > Exosomal RNA > Exosomal RNA of saliva
  Non-coding RNAs > Other eukaryotic RNA > Micro RNA

The ortholog described above: microRNA 1908
KEGG ortholog K17143
Symbol: MIR1908

## Genes in model organisms
  Homo sapiens (human): MIR1908

## References
  Pencheva N et al. Convergent multi-miRNA targeting of ApoE drives LRP1/LRP8-dependent melanoma metastasis and angiogenesis. Cell 151:1068-82 (2012) PMID:23142051
